Organism: Bos taurus

Pathways
De Novo Triacylglycerol Biosynthesis TG(a-25:0/i-13:0/i-13:0) (SMP0110878); De Novo Triacylglycerol Biosynthesis TG(a-25:0/i-13:0/i-14:0) (SMP0110879); De Novo Triacylglycerol Biosynthesis TG(a-25:0/i-13:0/i-15:0) (SMP0110880); De Novo Triacylglycerol Biosynthesis TG(a-25:0/i-13:0/i-16:0) (SMP0110881); De Novo Triacylglycerol Biosynthesis TG(a-25:0/i-13:0/i-17:0) (SMP0110882); De Novo Triacylglycerol Biosynthesis TG(a-25:0/i-13:0/i-18:0) (SMP0110883); De Novo Triacylglycerol Biosynthesis TG(a-25:0/i-13:0/i-19:0) (SMP0110884); De Novo Triacylglycerol Biosynthesis TG(a-25:0/i-13:0/i-20:0) (SMP0110885); De Novo Triacylglycerol Biosynthesis TG(a-25:0/i-13:0/i-21:0) (SMP0110886); De Novo Triacylglycerol Biosynthesis TG(a-25:0/i-13:0/i-22:0) (SMP0110887); De Novo Triacylglycerol Biosynthesis TG(a-25:0/i-13:0/i-24:0) (SMP0110888); De Novo Triacylglycerol Biosynthesis TG(a-25:0/i-14:0/i-14:0) (SMP0110889); De Novo Triacylglycerol Biosynthesis TG(a-25:0/i-14:0/i-15:0) (SMP0110890); De Novo Triacylglycerol Biosynthesis TG(a-25:0/i-14:0/i-16:0) (SMP0110891); De Novo Triacylglycerol Biosynthesis TG(a-25:0/i-14:0/i-17:0) (SMP0110892); De Novo Triacylglycerol Biosynthesis TG(a-25:0/i-14:0/i-18:0) (SMP0110893); De Novo Triacylglycerol Biosynthesis TG(a-25:0/i-14:0/i-19:0) (SMP0110894); De Novo Triacylglycerol Biosynthesis TG(a-25:0/i-14:0/i-20:0) (SMP0110895); De Novo Triacylglycerol Biosynthesis TG(a-25:0/i-14:0/i-21:0) (SMP0110896); De Novo Triacylglycerol Biosynthesis TG(a-25:0/i-14:0/i-22:0) (SMP0110897); De Novo Triacylglycerol Biosynthesis TG(a-25:0/i-14:0/i-24:0) (SMP0110898); De Novo Triacylglycerol Biosynthesis TG(a-25:0/i-15:0/i-15:0) (SMP0110899); De Novo Triacylglycerol Biosynthesis TG(a-25:0/i-15:0/i-16:0) (SMP0110900); De Novo Triacylglycerol Biosynthesis TG(a-25:0/i-15:0/i-17:0) (SMP0110901); De Novo Triacylglycerol Biosynthesis TG(a-25:0/i-15:0/i-18:0) (SMP0110902); De Novo Triacylglycerol Biosynthesis TG(a-25:0/i-15:0/i-19:0) (SMP0110903); De Novo Triacylglycerol Biosynthesis TG(a-25:0/i-15:0/i-20:0) (SMP0110904); De Novo Triacylglycerol Biosynthesis TG(a-25:0/i-15:0/i-21:0) (SMP0110905); De Novo Triacylglycerol Biosynthesis TG(a-25:0/i-15:0/i-22:0) (SMP0110906); De Novo Triacylglycerol Biosynthesis TG(a-25:0/i-15:0/i-24:0) (SMP0110907); De Novo Triacylglycerol Biosynthesis TG(a-25:0/i-16:0/i-16:0) (SMP0110908); De Novo Triacylglycerol Biosynthesis TG(a-25:0/i-16:0/i-17:0) (SMP0110909); De Novo Triacylglycerol Biosynthesis TG(a-25:0/i-16:0/i-18:0) (SMP0110910); De Novo Triacylglycerol Biosynthesis TG(a-25:0/i-16:0/i-19:0) (SMP0110911); De Novo Triacylglycerol Biosynthesis TG(a-25:0/i-16:0/i-20:0) (SMP0110912); De Novo Triacylglycerol Biosynthesis TG(a-25:0/i-16:0/i-21:0) (SMP0110913); De Novo Triacylglycerol Biosynthesis TG(a-25:0/i-16:0/i-22:0) (SMP0110914); De Novo Triacylglycerol Biosynthesis TG(a-25:0/i-16:0/i-24:0) (SMP0110915); De Novo Triacylglycerol Biosynthesis TG(a-25:0/i-17:0/i-17:0) (SMP0110916); De Novo Triacylglycerol Biosynthesis TG(a-25:0/i-17:0/i-18:0) (SMP0110917); De Novo Triacylglycerol Biosynthesis TG(a-25:0/i-17:0/i-19:0) (SMP0110918); De Novo Triacylglycerol Biosynthesis TG(a-25:0/i-17:0/i-20:0) (SMP0110919); De Novo Triacylglycerol Biosynthesis TG(a-25:0/i-17:0/i-21:0) (SMP0110920); De Novo Triacylglycerol Biosynthesis TG(a-25:0/i-17:0/i-22:0) (SMP0110921); De Novo Triacylglycerol Biosynthesis TG(a-25:0/i-17:0/i-24:0) (SMP0110922); De Novo Triacylglycerol Biosynthesis TG(a-25:0/i-18:0/i-18:0) (SMP0110923); De Novo Triacylglycerol Biosynthesis TG(a-25:0/i-18:0/i-19:0) (SMP0110924); De Novo Triacylglycerol Biosynthesis TG(a-25:0/i-18:0/i-20:0) (SMP0110925); De Novo Triacylglycerol Biosynthesis TG(a-25:0/i-18:0/i-21:0) (SMP0110926); De Novo Triacylglycerol Biosynthesis TG(a-25:0/i-18:0/i-22:0) (SMP0110927); De Novo Triacylglycerol Biosynthesis TG(a-25:0/i-18:0/i-24:0) (SMP0110928); De Novo Triacylglycerol Biosynthesis TG(a-25:0/i-19:0/i-19:0) (SMP0110929); De Novo Triacylglycerol Biosynthesis TG(a-25:0/i-19:0/i-20:0) (SMP0110930); De Novo Triacylglycerol Biosynthesis TG(a-25:0/i-19:0/i-21:0) (SMP0110931); De Novo Triacylglycerol Biosynthesis TG(a-25:0/i-19:0/i-22:0) (SMP0110932); De Novo Triacylglycerol Biosynthesis TG(a-25:0/i-19:0/i-24:0) (SMP0110933); De Novo Triacylglycerol Biosynthesis TG(a-25:0/i-20:0/i-20:0) (SMP0110934); De Novo Triacylglycerol Biosynthesis TG(a-25:0/i-20:0/i-21:0) (SMP0110935); De Novo Triacylglycerol Biosynthesis TG(a-25:0/i-20:0/i-22:0) (SMP0110936); De Novo Triacylglycerol Biosynthesis TG(a-25:0/i-20:0/i-24:0) (SMP0110937); De Novo Triacylglycerol Biosynthesis TG(a-25:0/i-21:0/i-21:0) (SMP0110938); De Novo Triacylglycerol Biosynthesis TG(a-25:0/i-21:0/i-22:0) (SMP0110939); De Novo Triacylglycerol Biosynthesis TG(a-25:0/i-21:0/i-24:0) (SMP0110940); De Novo Triacylglycerol Biosynthesis TG(a-25:0/i-22:0/i-22:0) (SMP0110941); De Novo Triacylglycerol Biosynthesis TG(a-25:0/i-22:0/i-24:0) (SMP0110942); De Novo Triacylglycerol Biosynthesis TG(a-25:0/i-24:0/i-24:0) (SMP0110943); De Novo Triacylglycerol Biosynthesis TG(i-19:0/i-19:0/i-20:0) (SMP0110944); De Novo Triacylglycerol Biosynthesis TG(i-19:0/i-19:0/i-21:0) (SMP0110945); De Novo Triacylglycerol Biosynthesis TG(i-19:0/i-19:0/i-22:0) (SMP0110946); De Novo Triacylglycerol Biosynthesis TG(i-19:0/i-19:0/i-24:0) (SMP0110947); De Novo Triacylglycerol Biosynthesis TG(i-19:0/i-20:0/i-20:0) (SMP0110948); De Novo Triacylglycerol Biosynthesis TG(i-19:0/i-20:0/i-21:0) (SMP0110949); De Novo Triacylglycerol Biosynthesis TG(i-19:0/i-20:0/i-22:0) (SMP0110950); De Novo Triacylglycerol Biosynthesis TG(i-19:0/i-20:0/i-24:0) (SMP0110951); De Novo Triacylglycerol Biosynthesis TG(i-19:0/i-21:0/12:0) (SMP0110952); De Novo Triacylglycerol Biosynthesis TG(i-19:0/i-21:0/13:0) (SMP0110953); De Novo Triacylglycerol Biosynthesis TG(i-19:0/i-21:0/14:0) (SMP0110954); De Novo Triacylglycerol Biosynthesis TG(i-19:0/i-21:0/15:0) (SMP0110955); De Novo Triacylglycerol Biosynthesis TG(i-19:0/i-21:0/16:0) (SMP0110956); De Novo Triacylglycerol Biosynthesis TG(i-19:0/i-21:0/17:0) (SMP0110957); De Novo Triacylglycerol Biosynthesis TG(i-19:0/i-21:0/18:0) (SMP0110958); De Novo Triacylglycerol Biosynthesis TG(i-19:0/i-21:0/a-13:0) (SMP0110959); De Novo Triacylglycerol Biosynthesis TG(i-19:0/i-21:0/a-15:0) (SMP0110960); De Novo Triacylglycerol Biosynthesis TG(i-19:0/i-21:0/a-17:0) (SMP0110961); De Novo Triacylglycerol Biosynthesis TG(i-19:0/i-21:0/i-12:0) (SMP0110962); De Novo Triacylglycerol Biosynthesis TG(i-19:0/i-21:0/i-13:0) (SMP0110963); De Novo Triacylglycerol Biosynthesis TG(i-19:0/i-21:0/i-14:0) (SMP0110964); De Novo Triacylglycerol Biosynthesis TG(i-19:0/i-21:0/i-15:0) (SMP0110965); De Novo Triacylglycerol Biosynthesis TG(i-19:0/i-21:0/i-16:0) (SMP0110966); De Novo Triacylglycerol Biosynthesis TG(i-19:0/i-21:0/i-17:0) (SMP0110967); De Novo Triacylglycerol Biosynthesis TG(i-19:0/i-21:0/i-18:0) (SMP0110968); De Novo Triacylglycerol Biosynthesis TG(i-19:0/i-21:0/i-21:0) (SMP0110969); De Novo Triacylglycerol Biosynthesis TG(i-19:0/i-21:0/i-22:0) (SMP0110970); De Novo Triacylglycerol Biosynthesis TG(i-19:0/i-21:0/i-24:0) (SMP0110971); De Novo Triacylglycerol Biosynthesis TG(i-19:0/i-22:0/12:0) (SMP0110972); De Novo Triacylglycerol Biosynthesis TG(i-19:0/i-22:0/13:0) (SMP0110973); De Novo Triacylglycerol Biosynthesis TG(i-19:0/i-22:0/14:0) (SMP0110974); De Novo Triacylglycerol Biosynthesis TG(i-19:0/i-22:0/15:0) (SMP0110975); De Novo Triacylglycerol Biosynthesis TG(i-19:0/i-22:0/16:0) (SMP0110976); De Novo Triacylglycerol Biosynthesis TG(i-19:0/i-22:0/17:0) (SMP0110977); De Novo Triacylglycerol Biosynthesis TG(i-19:0/i-22:0/18:0) (SMP0110978); De Novo Triacylglycerol Biosynthesis TG(i-19:0/i-22:0/a-13:0) (SMP0110979); De Novo Triacylglycerol Biosynthesis TG(i-19:0/i-22:0/a-15:0) (SMP0110980); De Novo Triacylglycerol Biosynthesis TG(i-19:0/i-22:0/a-17:0) (SMP0110981); De Novo Triacylglycerol Biosynthesis TG(i-19:0/i-22:0/i-12:0) (SMP0110982); De Novo Triacylglycerol Biosynthesis TG(i-19:0/i-22:0/i-13:0) (SMP0110983); De Novo Triacylglycerol Biosynthesis TG(i-19:0/i-22:0/i-14:0) (SMP0110984); De Novo Triacylglycerol Biosynthesis TG(i-19:0/i-22:0/i-15:0) (SMP0110985); De Novo Triacylglycerol Biosynthesis TG(i-19:0/i-22:0/i-16:0) (SMP0110986); De Novo Triacylglycerol Biosynthesis TG(i-19:0/i-22:0/i-17:0) (SMP0110987); De Novo Triacylglycerol Biosynthesis TG(i-19:0/i-22:0/i-18:0) (SMP0110988); De Novo Triacylglycerol Biosynthesis TG(i-19:0/i-22:0/i-22:0) (SMP0110989); De Novo Triacylglycerol Biosynthesis TG(i-19:0/i-22:0/i-24:0) (SMP0110990); De Novo Triacylglycerol Biosynthesis TG(i-19:0/i-24:0/12:0) (SMP0110991); De Novo Triacylglycerol Biosynthesis TG(i-19:0/i-24:0/13:0) (SMP0110992); De Novo Triacylglycerol Biosynthesis TG(i-19:0/i-24:0/14:0) (SMP0110993); De Novo Triacylglycerol Biosynthesis TG(i-19:0/i-24:0/15:0) (SMP0110994); De Novo Triacylglycerol Biosynthesis TG(i-19:0/i-24:0/16:0) (SMP0110995); De Novo Triacylglycerol Biosynthesis TG(i-19:0/i-24:0/17:0) (SMP0110996); De Novo Triacylglycerol Biosynthesis TG(i-19:0/i-24:0/18:0) (SMP0110997); De Novo Triacylglycerol Biosynthesis TG(i-19:0/i-24:0/a-13:0) (SMP0110998); De Novo Triacylglycerol Biosynthesis TG(i-19:0/i-24:0/a-15:0) (SMP0110999); De Novo Triacylglycerol Biosynthesis TG(i-19:0/i-24:0/a-17:0) (SMP0111000); De Novo Triacylglycerol Biosynthesis TG(i-19:0/i-24:0/i-12:0) (SMP0111001); De Novo Triacylglycerol Biosynthesis TG(i-19:0/i-24:0/i-13:0) (SMP0111002); De Novo Triacylglycerol Biosynthesis TG(i-19:0/i-24:0/i-14:0) (SMP0111003); De Novo Triacylglycerol Biosynthesis TG(i-19:0/i-24:0/i-15:0) (SMP0111004); De Novo Triacylglycerol Biosynthesis TG(i-19:0/i-24:0/i-16:0) (SMP0111005); De Novo Triacylglycerol Biosynthesis TG(i-19:0/i-24:0/i-17:0) (SMP0111006); De Novo Triacylglycerol Biosynthesis TG(i-19:0/i-24:0/i-18:0) (SMP0111007); De Novo Triacylglycerol Biosynthesis TG(i-19:0/i-24:0/i-24:0) (SMP0111008); De Novo Triacylglycerol Biosynthesis TG(i-20:0/12:0/12:0) (SMP0111009); De Novo Triacylglycerol Biosynthesis TG(i-20:0/12:0/13:0) (SMP0111010); De Novo Triacylglycerol Biosynthesis TG(i-20:0/12:0/14:0) (SMP0111011); De Novo Triacylglycerol Biosynthesis TG(i-20:0/12:0/15:0) (SMP0111012); De Novo Triacylglycerol Biosynthesis TG(i-20:0/12:0/16:0) (SMP0111013); De Novo Triacylglycerol Biosynthesis TG(i-20:0/12:0/17:0) (SMP0111014); De Novo Triacylglycerol Biosynthesis TG(i-20:0/12:0/18:0) (SMP0111015); De Novo Triacylglycerol Biosynthesis TG(i-20:0/12:0/19:0) (SMP0111016); De Novo Triacylglycerol Biosynthesis TG(i-20:0/12:0/a-13:0) (SMP0111017); De Novo Triacylglycerol Biosynthesis TG(i-20:0/12:0/a-15:0) (SMP0111018); De Novo Triacylglycerol Biosynthesis TG(i-20:0/12:0/a-17:0) (SMP0111019); De Novo Triacylglycerol Biosynthesis TG(i-20:0/12:0/i-12:0) (SMP0111020); De Novo Triacylglycerol Biosynthesis TG(i-20:0/12:0/i-13:0) (SMP0111021); De Novo Triacylglycerol Biosynthesis TG(i-20:0/12:0/i-14:0) (SMP0111022); De Novo Triacylglycerol Biosynthesis TG(i-20:0/12:0/i-15:0) (SMP0111023); De Novo Triacylglycerol Biosynthesis TG(i-20:0/12:0/i-16:0) (SMP0111024); De Novo Triacylglycerol Biosynthesis TG(i-20:0/12:0/i-17:0) (SMP0111025); De Novo Triacylglycerol Biosynthesis TG(i-20:0/12:0/i-18:0) (SMP0111026); De Novo Triacylglycerol Biosynthesis TG(i-20:0/12:0/i-19:0) (SMP0111027); De Novo Triacylglycerol Biosynthesis TG(i-20:0/12:0/i-21:0) (SMP0111028); De Novo Triacylglycerol Biosynthesis TG(i-20:0/12:0/i-22:0) (SMP0111029); De Novo Triacylglycerol Biosynthesis TG(i-20:0/12:0/i-24:0) (SMP0111030); De Novo Triacylglycerol Biosynthesis TG(i-20:0/13:0/13:0) (SMP0111031); De Novo Triacylglycerol Biosynthesis TG(i-20:0/13:0/14:0) (SMP0111032); De Novo Triacylglycerol Biosynthesis TG(i-20:0/13:0/15:0) (SMP0111033); De Novo Triacylglycerol Biosynthesis TG(i-20:0/13:0/16:0) (SMP0111034); De Novo Triacylglycerol Biosynthesis TG(i-20:0/13:0/17:0) (SMP0111035); De Novo Triacylglycerol Biosynthesis TG(i-20:0/13:0/18:0) (SMP0111036); De Novo Triacylglycerol Biosynthesis TG(i-20:0/13:0/19:0) (SMP0111037); De Novo Triacylglycerol Biosynthesis TG(i-20:0/13:0/a-13:0) (SMP0111038); De Novo Triacylglycerol Biosynthesis TG(i-20:0/13:0/a-15:0) (SMP0111039); De Novo Triacylglycerol Biosynthesis TG(i-20:0/13:0/a-17:0) (SMP0111040); De Novo Triacylglycerol Biosynthesis TG(i-20:0/13:0/i-12:0) (SMP0111041); De Novo Triacylglycerol Biosynthesis TG(i-20:0/13:0/i-13:0) (SMP0111042); De Novo Triacylglycerol Biosynthesis TG(i-20:0/13:0/i-14:0) (SMP0111043); De Novo Triacylglycerol Biosynthesis TG(i-20:0/13:0/i-15:0) (SMP0111044); De Novo Triacylglycerol Biosynthesis TG(i-20:0/13:0/i-16:0) (SMP0111045); De Novo Triacylglycerol Biosynthesis TG(i-20:0/13:0/i-17:0) (SMP0111046); De Novo Triacylglycerol Biosynthesis TG(i-20:0/13:0/i-18:0) (SMP0111047); De Novo Triacylglycerol Biosynthesis TG(i-20:0/13:0/i-19:0) (SMP0111048); De Novo Triacylglycerol Biosynthesis TG(i-20:0/13:0/i-21:0) (SMP0111049); De Novo Triacylglycerol Biosynthesis TG(i-20:0/13:0/i-22:0) (SMP0111050); De Novo Triacylglycerol Biosynthesis TG(i-20:0/13:0/i-24:0) (SMP0111051); De Novo Triacylglycerol Biosynthesis TG(i-20:0/14:0/14:0) (SMP0111052); De Novo Triacylglycerol Biosynthesis TG(i-20:0/14:0/15:0) (SMP0111053); De Novo Triacylglycerol Biosynthesis TG(i-20:0/14:0/16:0) (SMP0111054); De Novo Triacylglycerol Biosynthesis TG(i-20:0/14:0/17:0) (SMP0111055); De Novo Triacylglycerol Biosynthesis TG(i-20:0/14:0/18:0) (SMP0111056); De Novo Triacylglycerol Biosynthesis TG(i-20:0/14:0/19:0) (SMP0111057); De Novo Triacylglycerol Biosynthesis TG(i-20:0/14:0/a-13:0) (SMP0111058); De Novo Triacylglycerol Biosynthesis TG(i-20:0/14:0/a-15:0) (SMP0111059); De Novo Triacylglycerol Biosynthesis TG(i-20:0/14:0/a-17:0) (SMP0111060); De Novo Triacylglycerol Biosynthesis TG(i-20:0/14:0/i-12:0) (SMP0111061); De Novo Triacylglycerol Biosynthesis TG(i-20:0/14:0/i-13:0) (SMP0111062); De Novo Triacylglycerol Biosynthesis TG(i-20:0/14:0/i-14:0) (SMP0111063); De Novo Triacylglycerol Biosynthesis TG(i-20:0/14:0/i-15:0) (SMP0111064); De Novo Triacylglycerol Biosynthesis TG(i-20:0/14:0/i-16:0) (SMP0111065); De Novo Triacylglycerol Biosynthesis TG(i-20:0/14:0/i-17:0) (SMP0111066); De Novo Triacylglycerol Biosynthesis TG(i-20:0/14:0/i-18:0) (SMP0111067); De Novo Triacylglycerol Biosynthesis TG(i-20:0/14:0/i-19:0) (SMP0111068); De Novo Triacylglycerol Biosynthesis TG(i-20:0/14:0/i-21:0) (SMP0111069); De Novo Triacylglycerol Biosynthesis TG(i-20:0/14:0/i-22:0) (SMP0111070); De Novo Triacylglycerol Biosynthesis TG(i-20:0/14:0/i-24:0) (SMP0111071); De Novo Triacylglycerol Biosynthesis TG(i-20:0/15:0/15:0) (SMP0111072); De Novo Triacylglycerol Biosynthesis TG(i-20:0/15:0/16:0) (SMP0111073); De Novo Triacylglycerol Biosynthesis TG(i-20:0/15:0/17:0) (SMP0111074); De Novo Triacylglycerol Biosynthesis TG(i-20:0/15:0/18:0) (SMP0111075); De Novo Triacylglycerol Biosynthesis TG(i-20:0/15:0/19:0) (SMP0111076); De Novo Triacylglycerol Biosynthesis TG(i-20:0/15:0/a-13:0) (SMP0111077); De Novo Triacylglycerol Biosynthesis TG(i-20:0/15:0/a-15:0) (SMP0111078); De Novo Triacylglycerol Biosynthesis TG(i-20:0/15:0/a-17:0) (SMP0111079); De Novo Triacylglycerol Biosynthesis TG(i-20:0/15:0/i-12:0) (SMP0111080); De Novo Triacylglycerol Biosynthesis TG(i-20:0/15:0/i-13:0) (SMP0111081); De Novo Triacylglycerol Biosynthesis TG(i-20:0/15:0/i-14:0) (SMP0111082); De Novo Triacylglycerol Biosynthesis TG(i-20:0/15:0/i-15:0) (SMP0111083); De Novo Triacylglycerol Biosynthesis TG(i-20:0/15:0/i-16:0) (SMP0111084); De Novo Triacylglycerol Biosynthesis TG(i-20:0/15:0/i-17:0) (SMP0111085); De Novo Triacylglycerol Biosynthesis TG(i-20:0/15:0/i-18:0) (SMP0111086); De Novo Triacylglycerol Biosynthesis TG(i-20:0/15:0/i-19:0) (SMP0111087); De Novo Triacylglycerol Biosynthesis TG(i-20:0/15:0/i-21:0) (SMP0111088); De Novo Triacylglycerol Biosynthesis TG(i-20:0/15:0/i-22:0) (SMP0111089); De Novo Triacylglycerol Biosynthesis TG(i-20:0/15:0/i-24:0) (SMP0111090); De Novo Triacylglycerol Biosynthesis TG(i-20:0/16:0/16:0) (SMP0111091); De Novo Triacylglycerol Biosynthesis TG(i-20:0/16:0/17:0) (SMP0111092); De Novo Triacylglycerol Biosynthesis TG(i-20:0/16:0/18:0) (SMP0111093); De Novo Triacylglycerol Biosynthesis TG(i-20:0/16:0/19:0) (SMP0111094); De Novo Triacylglycerol Biosynthesis TG(i-20:0/16:0/a-13:0) (SMP0111095); De Novo Triacylglycerol Biosynthesis TG(i-20:0/16:0/a-15:0) (SMP0111096); De Novo Triacylglycerol Biosynthesis TG(i-20:0/16:0/a-17:0) (SMP0111097); De Novo Triacylglycerol Biosynthesis TG(i-20:0/16:0/i-12:0) (SMP0111098); De Novo Triacylglycerol Biosynthesis TG(i-20:0/16:0/i-13:0) (SMP0111099); De Novo Triacylglycerol Biosynthesis TG(i-20:0/16:0/i-14:0) (SMP0111100); De Novo Triacylglycerol Biosynthesis TG(i-20:0/16:0/i-15:0) (SMP0111101); De Novo Triacylglycerol Biosynthesis TG(i-20:0/16:0/i-16:0) (SMP0111102); De Novo Triacylglycerol Biosynthesis TG(i-20:0/16:0/i-17:0) (SMP0111103); De Novo Triacylglycerol Biosynthesis TG(i-20:0/16:0/i-18:0) (SMP0111104); De Novo Triacylglycerol Biosynthesis TG(i-20:0/16:0/i-19:0) (SMP0111105); De Novo Triacylglycerol Biosynthesis TG(i-20:0/16:0/i-21:0) (SMP0111106); De Novo Triacylglycerol Biosynthesis TG(i-20:0/16:0/i-22:0) (SMP0111107); De Novo Triacylglycerol Biosynthesis TG(i-20:0/16:0/i-24:0) (SMP0111108); De Novo Triacylglycerol Biosynthesis TG(i-20:0/17:0/17:0) (SMP0111109); De Novo Triacylglycerol Biosynthesis TG(i-20:0/17:0/18:0) (SMP0111110); De Novo Triacylglycerol Biosynthesis TG(i-20:0/17:0/19:0) (SMP0111111); De Novo Triacylglycerol Biosynthesis TG(i-20:0/17:0/a-13:0) (SMP0111112); De Novo Triacylglycerol Biosynthesis TG(i-20:0/17:0/a-15:0) (SMP0111113); De Novo Triacylglycerol Biosynthesis TG(i-20:0/17:0/a-17:0) (SMP0111114); De Novo Triacylglycerol Biosynthesis TG(i-20:0/17:0/i-12:0) (SMP0111115); De Novo Triacylglycerol Biosynthesis TG(i-20:0/17:0/i-13:0) (SMP0111116); De Novo Triacylglycerol Biosynthesis TG(i-20:0/17:0/i-14:0) (SMP0111117); De Novo Triacylglycerol Biosynthesis TG(i-20:0/17:0/i-15:0) (SMP0111118); De Novo Triacylglycerol Biosynthesis TG(i-20:0/17:0/i-16:0) (SMP0111119); De Novo Triacylglycerol Biosynthesis TG(i-20:0/17:0/i-17:0) (SMP0111120); De Novo Triacylglycerol Biosynthesis TG(i-20:0/17:0/i-18:0) (SMP0111121); De Novo Triacylglycerol Biosynthesis TG(i-20:0/17:0/i-19:0) (SMP0111122); De Novo Triacylglycerol Biosynthesis TG(i-20:0/17:0/i-21:0) (SMP0111123); De Novo Triacylglycerol Biosynthesis TG(i-20:0/17:0/i-22:0) (SMP0111124); De Novo Triacylglycerol Biosynthesis TG(i-20:0/17:0/i-24:0) (SMP0111125); De Novo Triacylglycerol Biosynthesis TG(i-20:0/18:0/18:0) (SMP0111126); De Novo Triacylglycerol Biosynthesis TG(i-20:0/18:0/19:0) (SMP0111127); De Novo Triacylglycerol Biosynthesis TG(i-20:0/18:0/a-13:0) (SMP0111128); De Novo Triacylglycerol Biosynthesis TG(i-20:0/18:0/a-15:0) (SMP0111129); De Novo Triacylglycerol Biosynthesis TG(i-20:0/18:0/a-17:0) (SMP0111130); De Novo Triacylglycerol Biosynthesis TG(i-20:0/18:0/i-12:0) (SMP0111131); De Novo Triacylglycerol Biosynthesis TG(i-20:0/18:0/i-13:0) (SMP0111132); De Novo Triacylglycerol Biosynthesis TG(i-20:0/18:0/i-14:0) (SMP0111133); De Novo Triacylglycerol Biosynthesis TG(i-20:0/18:0/i-15:0) (SMP0111134); De Novo Triacylglycerol Biosynthesis TG(i-20:0/18:0/i-16:0) (SMP0111135); De Novo Triacylglycerol Biosynthesis TG(i-20:0/18:0/i-17:0) (SMP0111136); De Novo Triacylglycerol Biosynthesis TG(i-20:0/18:0/i-18:0) (SMP0111137); De Novo Triacylglycerol Biosynthesis TG(i-20:0/18:0/i-19:0) (SMP0111138); De Novo Triacylglycerol Biosynthesis TG(i-20:0/18:0/i-21:0) (SMP0111139); De Novo Triacylglycerol Biosynthesis TG(i-20:0/18:0/i-22:0) (SMP0111140); De Novo Triacylglycerol Biosynthesis TG(i-20:0/18:0/i-24:0) (SMP0111141); De Novo Triacylglycerol Biosynthesis TG(i-20:0/19:0/19:0) (SMP0111142); De Novo Triacylglycerol Biosynthesis TG(i-20:0/19:0/a-13:0) (SMP0111143); De Novo Triacylglycerol Biosynthesis TG(i-20:0/19:0/a-15:0) (SMP0111144); De Novo Triacylglycerol Biosynthesis TG(i-20:0/19:0/a-17:0) (SMP0111145); De Novo Triacylglycerol Biosynthesis TG(i-20:0/19:0/i-12:0) (SMP0111146); De Novo Triacylglycerol Biosynthesis TG(i-20:0/19:0/i-13:0) (SMP0111147); De Novo Triacylglycerol Biosynthesis TG(i-20:0/19:0/i-14:0) (SMP0111148); De Novo Triacylglycerol Biosynthesis TG(i-20:0/19:0/i-15:0) (SMP0111149); De Novo Triacylglycerol Biosynthesis TG(i-20:0/19:0/i-16:0) (SMP0111150); De Novo Triacylglycerol Biosynthesis TG(i-20:0/19:0/i-17:0) (SMP0111151); De Novo Triacylglycerol Biosynthesis TG(i-20:0/19:0/i-18:0) (SMP0111152); De Novo Triacylglycerol Biosynthesis TG(i-20:0/19:0/i-19:0) (SMP0111153); De Novo Triacylglycerol Biosynthesis TG(i-20:0/a-13:0/a-13:0) (SMP0111154); De Novo Triacylglycerol Biosynthesis TG(i-20:0/a-13:0/a-15:0) (SMP0111155); De Novo Triacylglycerol Biosynthesis TG(i-20:0/a-13:0/a-17:0) (SMP0111156); De Novo Triacylglycerol Biosynthesis TG(i-20:0/a-13:0/i-12:0) (SMP0111157); De Novo Triacylglycerol Biosynthesis TG(i-20:0/a-13:0/i-13:0) (SMP0111158); De Novo Triacylglycerol Biosynthesis TG(i-20:0/a-13:0/i-14:0) (SMP0111159); De Novo Triacylglycerol Biosynthesis TG(i-20:0/a-13:0/i-15:0) (SMP0111160); De Novo Triacylglycerol Biosynthesis TG(i-20:0/a-13:0/i-16:0) (SMP0111161); De Novo Triacylglycerol Biosynthesis TG(i-20:0/a-13:0/i-17:0) (SMP0111162); De Novo Triacylglycerol Biosynthesis TG(i-20:0/a-13:0/i-18:0) (SMP0111163); De Novo Triacylglycerol Biosynthesis TG(i-20:0/a-13:0/i-19:0) (SMP0111164); De Novo Triacylglycerol Biosynthesis TG(i-20:0/a-13:0/i-21:0) (SMP0111165); De Novo Triacylglycerol Biosynthesis TG(i-20:0/a-13:0/i-22:0) (SMP0111166); De Novo Triacylglycerol Biosynthesis TG(i-20:0/a-13:0/i-24:0) (SMP0111167); De Novo Triacylglycerol Biosynthesis TG(i-20:0/a-15:0/a-15:0) (SMP0111168); De Novo Triacylglycerol Biosynthesis TG(i-20:0/a-15:0/a-17:0) (SMP0111169); De Novo Triacylglycerol Biosynthesis TG(i-20:0/a-15:0/i-12:0) (SMP0111170); De Novo Triacylglycerol Biosynthesis TG(i-20:0/a-15:0/i-13:0) (SMP0111171); De Novo Triacylglycerol Biosynthesis TG(i-20:0/a-15:0/i-14:0) (SMP0111172); De Novo Triacylglycerol Biosynthesis TG(i-20:0/a-15:0/i-15:0) (SMP0111173); De Novo Triacylglycerol Biosynthesis TG(i-20:0/a-15:0/i-16:0) (SMP0111174); De Novo Triacylglycerol Biosynthesis TG(i-20:0/a-15:0/i-17:0) (SMP0111175); De Novo Triacylglycerol Biosynthesis TG(i-20:0/a-15:0/i-18:0) (SMP0111176); De Novo Triacylglycerol Biosynthesis TG(i-20:0/a-15:0/i-19:0) (SMP0111177); De Novo Triacylglycerol Biosynthesis TG(i-20:0/a-15:0/i-21:0) (SMP0111178); De Novo Triacylglycerol Biosynthesis TG(i-20:0/a-15:0/i-22:0) (SMP0111179); De Novo Triacylglycerol Biosynthesis TG(i-20:0/a-15:0/i-24:0) (SMP0111180); De Novo Triacylglycerol Biosynthesis TG(i-20:0/a-17:0/a-17:0) (SMP0111181); De Novo Triacylglycerol Biosynthesis TG(i-20:0/a-17:0/i-12:0) (SMP0111182); De Novo Triacylglycerol Biosynthesis TG(i-20:0/a-17:0/i-13:0) (SMP0111183); De Novo Triacylglycerol Biosynthesis TG(i-20:0/a-17:0/i-14:0) (SMP0111184); De Novo Triacylglycerol Biosynthesis TG(i-20:0/a-17:0/i-15:0) (SMP0111185); De Novo Triacylglycerol Biosynthesis TG(i-20:0/a-17:0/i-16:0) (SMP0111186); De Novo Triacylglycerol Biosynthesis TG(i-20:0/a-17:0/i-17:0) (SMP0111187); De Novo Triacylglycerol Biosynthesis TG(i-20:0/a-17:0/i-18:0) (SMP0111188); De Novo Triacylglycerol Biosynthesis TG(i-20:0/a-17:0/i-19:0) (SMP0111189); De Novo Triacylglycerol Biosynthesis TG(i-20:0/a-17:0/i-21:0) (SMP0111190); De Novo Triacylglycerol Biosynthesis TG(i-20:0/a-17:0/i-22:0) (SMP0111191); De Novo Triacylglycerol Biosynthesis TG(i-20:0/a-17:0/i-24:0) (SMP0111192); De Novo Triacylglycerol Biosynthesis TG(i-20:0/i-12:0/i-12:0) (SMP0111193); De Novo Triacylglycerol Biosynthesis TG(i-20:0/i-12:0/i-13:0) (SMP0111194); De Novo Triacylglycerol Biosynthesis TG(i-20:0/i-12:0/i-14:0) (SMP0111195); De Novo Triacylglycerol Biosynthesis TG(i-20:0/i-12:0/i-15:0) (SMP0111196); De Novo Triacylglycerol Biosynthesis TG(i-20:0/i-12:0/i-16:0) (SMP0111197)

Protein: Dihydroxyacetone phosphate acyltransferase (gene GNPAT, UniProt A4IF87, BMDBP00212) (part 44 of 47)